a sphingoid 1-phosphate(in) = a sphingoid 1-phosphate(out)
Rhea reaction RHEA:87707

Participants:
- a sphingoid 1-phosphate [sphingoid 1-phosphate(1−)] (inside): CHEBI:76941; formula C3H8NO5PR, charge -1; SMILES *[C@@H](O)[C@@H]([NH3+])COP(=O)([O-])[O-]
- a sphingoid 1-phosphate [sphingoid 1-phosphate(1−)] (outside): CHEBI:76941; formula C3H8NO5PR, charge -1; SMILES *[C@@H](O)[C@@H]([NH3+])COP(=O)([O-])[O-]
Status: approved, transport across a membrane, chemically balanced.
Cross-references: Reactome R-HSA-9695890.4
General form of 3 reaction(s):
- sphing-4-enine 1-phosphate(in) = sphing-4-enine 1-phosphate(out) (RHEA:38667)
- sphinganine 1-phosphate(in) = sphinganine 1-phosphate(out) (RHEA:38671)
- sphinga-4E,14Z-dienine-1-phosphate(in) = sphinga-4E,14Z-dienine-1-phosphate(out) (RHEA:70207)
